Reaction: NADH + D-tagatofuranose 6-phosphate + H(+) = galactitol 1-phosphate + NAD(+)
Mass and charge balanced.

The same reaction in each source database:
- KEGG: Galactitol 1-phosphate + NAD+ <=> D-Tagatose 6-phosphate + NADH + H+
- ModelSEED: NAD + Galactitol 1-phosphate = NADH + H+ + D-Tagatose 6-phosphate

Names: galactitol-1-phosphate:NAD oxidoreductase; Galactitol-1-phosphate:NAD oxidoreductase; Galactitol-1-phosphate dehydrogenase; R05571; galactitol-1-phosphate 5-dehydrogenase
EC numbers: 1.1.1.-; 1.1.1.251 (galactitol-1-phosphate 5-dehydrogenase)
Source identifiers: KEGG R05571, ModelSEED rxn03856
MetaNetX MNXR145065
